A compound

Properties
  Formula: C4H6N2O3R2(C7H9N2O2R)n

Classification
  Anatomical Therapeutic Chemical (ATC) classification > B BLOOD AND BLOOD FORMING ORGANS > B02 ANTIHEMORRHAGICS > B02B VITAMIN K AND OTHER HEMOSTATICS > B02BC Local hemostatics > B02BC07 this compound
  Anatomical Therapeutic Chemical (ATC) classification > G GENITO URINARY SYSTEM AND SEX HORMONES > G04 UROLOGICALS > G04B UROLOGICALS > G04BX Other urologicals > G04BX11 this compound

This compound is Collagen.
KEGG compound C00211

Comment
  ATC code: B02BC07 G04BX11

Cross-references
  CAS: 9064-67-9
  PubChem: 3511
  ChEBI: 3815
  NIKKAJI: J209.142I
